Reaction: Hyocholic acid-24glucuronide, HCA-24G (MNXM1093094) [side 1] = Hyocholic acid-24glucuronide, HCA-24G (MNXM1093094) [side 2]
Mass and charge balanced. Transport between compartments.
Compounds:
- Hyocholic acid-24glucuronide, HCA-24G (MNXM1093094; biggM:hca24g)

The same reaction in each source database:
- BiGG: Hyocholic acid-24glucuronide, HCA-24G [model boundary] = Hyocholic acid-24glucuronide, HCA-24G [cytosol]
- BiGG: Hyocholic acid-24glucuronide, HCA-24G [model boundary] = Hyocholic acid-24glucuronide, HCA-24G [extracellular]
- BiGG: Hyocholic acid-24glucuronide, HCA-24G [endoplasmic reticulum] = Hyocholic acid-24glucuronide, HCA-24G [cytosol]

Names: DM hca24g(c); EX hca24g(e); Glucuronidated Compound Transport (HCA-24G)

Source identifiers: BiGG DM_hca24g_c, BiGG EX_hca24g_e, BiGG HCA24Gtr
MetaNetX MNXR155918
